Vitamin B9 (folate) metabolism in Levilactobacillus brevis
Subsystem of Ankrah2021 - Genome scale metabolic model of Drosophila gut microbe Lactobacillus brevis (BioModels MODEL2002040005), a genome-scale metabolic model of Levilactobacillus brevis. It holds 1 reaction and 1 gene.

1. PZS
   GTP -> Precursor Z in molybdenum cofactor biosynthesis + Diphosphate  (cytoplasm)
   Genes: no_DmCS_equivalent